Reaction: H2O + Nitric oxide + Ferricytochrome c2 <-> 2 H+ + Ferrocytochrome c2 + Nitrite (SABIO-RK)
KEGG Reaction: R00784